AKR7L (Homo sapiens): relations recorded in Comparative Toxicogenomics Database

AKR7L is affected by N,N-diethyl-m-toluamide [PMID 28991164]; aristolochic acid A [PMID 33212167]; benzo[a]pyrene [PMID 27901495, 32234424]; butanal [PMID 26079696]; fipronil [PMID 28991164]; oleic acid [PMID 37117602]; perfluorooctane-1-sulfonic acid [PMID 27153767]; sodium arsenite [PMID 34032870]; xylitol [PMID 32275922].